Molecular and functional profiling of apical versus basolateral small extracellular vesicles derived from primary human proximal tubular epithelial cells under inflammatory conditions
Molecular and functional profiling of apical versus basolateral small extracellular vesicles derived from primary human proximal tubular epithelial cells under inflammatory conditions. Xiangju Wang, et al. J Extracell Vesicles. 2021 Feb;10(4):e12064. PMC7886702, F4

Sixteen out of the 48 significantly differentially expressed apical sEV molecules (defined miRNA/proteins) derived from inflammatory culture conditions compared to normal culture conditions associate with a cell death and survival/immunological disease pathway identified by the “Networks Function” of IPA. The red colour intensity indicates amount of up‐regulation within the network and the green colour intensity indicates amount of down‐regulation within the network. Molecules highlighted in bold within the data table are the 16 significantly differentially apical sEV miRNA/proteins.

Candidate Homo sapiens genes, from OCR of the figure and alias matching: FOXO1, TNFAIP2, GBP1, PRDM1, MYH10, BCL6, MAP2K6, AGTR1, STAT1, IRF8, GBP5, WARS1, MIR155, HAPLN3, AGO2, LBP, CSF1, PRF1, TNF, TP53, UBASH3B
Candidate Mus musculus genes, from OCR of the figure and alias matching: Foxo1, Tnfaip2, Prdm1, Myh10, Bcl6, Map2k6, Stat1, Irf8, Gbp5, Wars1, Mir155, Hapln3, Ago2, Lbp, Csf1, Prf1, Tnf, Ubash3b
